Possible Mus musculus genes, matched automatically to the figure's text: Foxo3, Irf7, Ifna

Caption: Schematic diagram of the signaling pathway in which miR-155-5p inhibits the EV71 replication. EV71 infection upregulated the expression of miR-155-5p, which increased the expression of IRF7 by targeting FOXO3, subsequently promoting type I IFN production and ISGs expressions, and thus reducing the EV71 survival.
Paper: Downregulation of miR-155-5p facilitates enterovirus 71 replication through suppression of type I IFN response by targeting FOXO3/IRF7 pathway. Daokun Yang, et al. Cell Cycle. 2020;19(2):179-192. PMC6961679, F7
Pathway figure: Signaling pathway in which miR-155-5p inhibits the EV71 replication
